Pathway figure: Metabolic pathway of butanoate metabolism in Halomonas sp
Paper: Efficient production and secretion of pyruvate from Halomonas sp. KM-1 under aerobic conditions. Yoshikazu Kawata, et al. AMB Express. 2016;6:22. PMC4798600, F4

Caption: Metabolic pathway of butanoate metabolism in Halomonas sp. KM-1
